TMOD1 (Homo sapiens): relations recorded in PhosphoSitePlus

TMOD1 has its phosphorylation controlled by TRPM7 [PMID 19137675].
TMOD1 has its state changed by TRPM7 [PMID 1309948, 2457808, 2844759, 5961668, 6218823, 8107964 and 51 more].